A compound

[Properties]
Formula: C15H24N2O19P2S
Exact mass: 630.0169
Mol weight: 630.37

[Reactions]
UDP-glucose + Sulfite <=> this compound + H2O (R05775, EC 3.13.1.1)
this compound + 1,2-Diacyl-sn-glycerol <=> Sulfoquinovosyldiacylglycerol + UDP (R06867)

[Pathways]
Amino sugar and nucleotide sugar metabolism (map00520)
Glycerolipid metabolism (map00561)
Sulfoquinovose metabolism (map00566)
Metabolic pathways (map01100)
Biosynthesis of secondary metabolites (map01110)
Biosynthesis of nucleotide sugars (map01250)

[Modules]
Sulfoquinovosyldiacylglycerol (SQDG) biosynthesis, glucose-1P => SQDG (M01048)

[Classification]
Nucleotide sugars [br08020.html] > Monosaccharides vs nucleotides

Name of this compound: UDP-6-sulfoquinovose
KEGG compound C11521

[Cross-references]
PubChem: 13689
PDB-CCD: USQ[PDBj]
NIKKAJI: J2.774.860K
